C1QA
Type: protein
Organism: Homo sapiens
Identifier: P02745
Protein name: Complement C1q subcomponent subunit A

Curated causal relations that act on it:
- C1QBP (Complement component 1 Q subcomponent-binding protein, mitochondrial) down-regulates the activity of C1QA by binding; target in Complement C1q.
  Evidence (PMID 28018340): Previous studies have shown that gC1qR inhibits aggregated IgG-mediated complement activation by binding to the gC1q site on C1q, thereby preventing IgG from binding to the gh's (28), suggesting that the binding sites for gC1qR and IgG on C1q may be identical or at least overlapping.